L-isoleucine biosynthesis in Shewanella woodyi (strain ATCC 51908 / MS32)

Class: Amino-acid biosynthesis

Sub-pathway: L-isoleucine from 2-oxobutanoate
Step 3 of 4: Dihydroxy-acid dehydratase, gene ilvD (Swoo_0445), UniProt B1KQ88, EC 4.2.1.9
  (2R)-2,3-dihydroxy-3-methylbutanoate => 3-methyl-2-oxobutanoate + H2O [RHEA:24809]
  (2R,3R)-2,3-dihydroxy-3-methylpentanoate => (S)-3-methyl-2-oxopentanoate + H2O [RHEA:27694]
  Cofactors: [2Fe-2S] cluster, Mg(2+)
  Function: Functions in the biosynthesis of branched-chain amino acids. Catalyzes the dehydration of (2R,3R)-2,3-dihydroxy-3-methylpentanoate (2,3-dihydroxy-3-methylvalerate) into 2-oxo-3-methylpentanoate (2-oxo-3-methylvalerate) and of (2R)-2,3-dihydroxy-3-methylbutanoate (2,3-dihydroxyisovalerate) into 2-oxo-3-methylbutanoate (2-oxoisovalerate), the penultimate precursor to L-isoleucine and L-valine, respectively.
  Evidence for the pathway: by sequence model
